MNXR173336: beta-D-Galactosyl-1,4-beta-D-glucosylceramide N-acetylhexosaminohydrolase

Reaction: a ganglioside GA2 (d18:1(4E)) + H2O = N-acetyl-beta-D-galactosamine + LacCer
Not balanced or not checked.
EC numbers: 3.2.1.52 (beta-N-acetylhexosaminidase)

The same reaction in each source database:
- ModelSEED rxn15406 (beta-D-Galactosyl-1,4-beta-D-glucosylceramide N-acetylhexosaminohydrolase; R03492): H2O + GA2 = LacCer + N-Acetyl-beta-D-galactosamine
